L-methionine biosynthesis via salvage pathway in Aquifex aeolicus (strain VF5)

Class: Amino-acid biosynthesis

Sub-pathway: L-methionine from S-methyl-5-thio-alpha-D-ribose 1-phosphate
Step 1 of 6: Methylthioribose-1-phosphate isomerase, gene mtnA (aq_2114), UniProt O67879, EC 5.3.1.23
  5-(methylsulfanyl)-alpha-D-ribose 1-phosphate = 5-(methylsulfanyl)-D-ribulose 1-phosphate [RHEA:19989]
  Function: Catalyzes the interconversion of methylthioribose-1-phosphate (MTR-1-P) into methylthioribulose-1-phosphate (MTRu-1-P).
Step 2 of 6: Methylthioribulose-1-phosphate dehydratase, gene mtnB (aq_1979), UniProt O67788, EC 4.2.1.109
  5-(methylsulfanyl)-D-ribulose 1-phosphate = 5-methylsulfanyl-2,3-dioxopentyl phosphate + H2O [RHEA:15549]
  Cofactors: Zn(2+)
  Function: Catalyzes the dehydration of methylthioribulose-1-phosphate (MTRu-1-P) into 2,3-diketo-5-methylthiopentyl-1-phosphate (DK-MTP-1-P).
  Evidence for the pathway: by sequence model
Step 3 of 6: Enolase-phosphatase E1, gene mtnC (aq_1977), UniProt O67786, EC 3.1.3.77
  5-methylsulfanyl-2,3-dioxopentyl phosphate + H2O = 1,2-dihydroxy-5-(methylsulfanyl)pent-1-en-3-one + phosphate [RHEA:21700]
  Cofactors: Mg(2+)
  Function: Bifunctional enzyme that catalyzes the enolization of 2,3-diketo-5-methylthiopentyl-1-phosphate (DK-MTP-1-P) into the intermediate 2-hydroxy-3-keto-5-methylthiopentenyl-1-phosphate (HK-MTPenyl-1-P), which is then dephosphorylated to form the acireductone 1,2-dihydroxy-3-keto-5-methylthiopentene (DHK-MTPene).
  Evidence for the pathway: by sequence model
Step 4 of 6: Enolase-phosphatase E1, gene mtnC (aq_1977), UniProt O67786, EC 3.1.3.77
  5-methylsulfanyl-2,3-dioxopentyl phosphate + H2O = 1,2-dihydroxy-5-(methylsulfanyl)pent-1-en-3-one + phosphate [RHEA:21700]
  Cofactors: Mg(2+)
  Evidence for the pathway: by sequence model
Step 5 of 6: Acireductone dioxygenase, gene mtnD (aq_1975), UniProt O67785, EC 1.13.11.54, 1.13.11.53
  1,2-dihydroxy-5-(methylsulfanyl)pent-1-en-3-one + O2 = 3-(methylsulfanyl)propanoate + CO + formate + 2 H(+) [RHEA:14161]
  1,2-dihydroxy-5-(methylsulfanyl)pent-1-en-3-one + O2 = 4-methylsulfanyl-2-oxobutanoate + formate + 2 H(+) [RHEA:24504]
  Cofactors: Fe(2+), Ni(2+)
  Function: Catalyzes 2 different reactions between oxygen and the acireductone 1,2-dihydroxy-3-keto-5-methylthiopentene (DHK-MTPene) depending upon the metal bound in the active site. Fe-containing acireductone dioxygenase (Fe-ARD) produces formate and 2-keto-4-methylthiobutyrate (KMTB), the alpha-ketoacid precursor of methionine in the methionine recycle pathway. Ni-containing acireductone dioxygenase (Ni-ARD) produces methylthiopropionate, carbon monoxide and formate, and does not lie on the methionine recycle pathway.
  Evidence for the pathway: by sequence model
